A KEGG ortholog group

Functional classification:
KEGG Orthology (KO) > Brite Hierarchies > Protein families: signaling and cellular processes > Cilium and associated proteins
Cilium and associated proteins > Motile cilia and associated proteins > Sperm associated proteins

Name of this ortholog: cilia- and flagella-associated protein 157
KEGG ortholog K25609
Symbol: CFAP157

Genes in model organisms:
Homo sapiens (human): CFAP157
Mus musculus (house mouse): Cfap157
Drosophila melanogaster (fruit fly): CG17122
Rattus norvegicus (rat): Cfap157
Danio rerio (zebrafish): cfap157

References:
Weidemann M et al. CFAP157 is a murine downstream effector of FOXJ1 that is specifically required for flagellum morphogenesis and sperm motility. Development 143:4736-4748 (2016) PMID:27965440
